MNXR180588: Diffusion of N(2)-Acetyl-L-Ornithine

Reaction: N(2)-acetyl-L-ornithine [side 1] = N(2)-acetyl-L-ornithine [side 2]
Mass and charge balanced. Transport between compartments.

The same reaction in each source database:
- BiGG ACORNt (Diffusion of N(2)-Acetyl-L-Ornithine): N2-Acetyl-L-ornithine [extracellular] = N2-Acetyl-L-ornithine [cytosol]
- BiGG EX_acorn_e (Exchange of N (2)-Acetyl-L-Ornithine): N2-Acetyl-L-ornithine [model boundary] = N2-Acetyl-L-ornithine [extracellular]
- ModelSEED rxn34142 (JM_Cre_667): N-Acetylornithine [inside] = N-Acetylornithine [outside]
- VMH ACORNt: N(2)-acetyl-L-ornithine [cytosol] => N(2)-acetyl-L-ornithine [extracellular]
